# The Polymer/Graphene oxide Heterogeneous Nanoporous Membrane (PGoHM) Family (TC 1.D.89)

Transporter Classification Database family. Class 1: Channels/Pores; subclass 1.D: Non-Ribosomally Synthesized Channels.

The Polymer/Graphene oxide Heterogeneous Nanoporous Membrane (PGoHM) Family A robust three/two-dimensional polymer/graphene oxide heterogeneous nanoporous membrane has been constructed in large scale via the self-assembly approach by chemically designing a robust charge-density-tunable nanoporous ionomer with uniform pore size (Zhu et al. 2017). To obtain a nanoporous polymer that maintains high mechanical strength and promotes multifunctionality, these researchers designed a series of amphiphilic copolymers by introducing a positively charged pyridine moiety into the engineered polymer polyphenylsulfone. The multiphysical-chemical properties of the membrane enable it to work as a nanogate switch with synergy between wettability and surface charge change in response to pH. The transmembrane ionic transport properties of this two-/three-dimensional porous system were characterized. By adjusting the charge density of the copolymer via chemical copolymerization through a controlled design route, the rectifying ratio of this asymmetric membrane could be amplified 4 times. A concentration-gradient-driven energy harvesting device with this charge-density-tunable nanoporous membrane and a maximal power of approximately 0.76 W m-2 was obtained. This membrane may be useful as energy devices, biosensors, and smart gating nanofluidic devices (Zhu et al. 2017).